Type: protein
Organism: Homo sapiens

Curated causal relations that act on it:
1. AGT (Angiotensinogen) up-regulates [this protein] (indirect).
  Evidence (PMID 16597412; Homo sapiens, prostate gland cancer cell): Endothelin-1 (et-1) and angiotensin ii (angii), two potent vasoactive peptides involved in the regulation of cardiovascular homeostasis, also induce mitogenic and pro-angiogenic responses in vitro and in vivo. Both peptides are produced by cleavage of inactive precursors by metalloproteases (endothelin-converting enzyme and angiotensin-converting enzyme, respectively) and activate two subtypes of membrane receptors (eta-r and etb-r for et-1, at1r and at2r for angii) that all belong to the superfamily of g-protein coupled receptors.
2. Angiotensin-2 (Angiotensinogen) up-regulates the activity of [this protein] by binding.
  Evidence (PMID 32201502; Homo sapiens): Ang II initiates most of the RAS-attributed physiologic effects through selective interactions with G-proteincoupled Ang II type 1 (AT1) or type 2 (AT2) receptors and subsequent activation of distinct intra cellular signaling pathways
3. CGP-42112A (chemical) down-regulates the activity of [this protein] by chemical inhibition.
  Evidence (PMID 32278693; in vitro): CGP42112A is an angiotensin AT2 (Angiotensin receptor 2) receptor agonist that may alleviate the virus-induced lung injury

Regulated entity: AGTR2
Identifier: P50052
Protein name: Type-2 angiotensin II receptor